Reaction class: C1b-C1b:O2b+*-*+S2a:C2b-C2b
KEGG reaction class RC03004 (atom-type changes at the reaction centre, the different atoms and the matched atoms)

[Substrate-product pairs]
  trans,trans-Farnesyl diphosphate / S-Farnesyl protein

[Reactions]
  trans,trans-Farnesyl diphosphate + Protein-cysteine <=> S-Farnesyl protein + Diphosphate (R09844)

[Pathways]
  Terpenoid backbone biosynthesis (rn00900)
  Biosynthesis of secondary metabolites (rn01110)

[Orthologs]
  protein farnesyltransferase subunit beta [EC:2.5.1.58] (K05954)
  protein farnesyltransferase/geranylgeranyltransferase type-1 subunit alpha [EC:2.5.1.58 2.5.1.59] (K05955)
